Enterobacterial common antigen biosynthesis in Escherichia coli (strain K12 / MC4100 / BW2952)

Class: Bacterial outer membrane biogenesis

Member: TDP-N-acetylfucosamine:lipid II N-acetylfucosaminyltransferase, gene wecF (BWG_3475), UniProt C4ZZ60, EC 2.4.1.325
  beta-D-ManNAcA-(1->4)-alpha-D-GlcNAc-di-trans,octa-cis-undecaprenyl diphosphate + dTDP-4-acetamido-4,6-dideoxy-alpha-D-galactose = alpha-D-FucNAc4-(1->4)-beta-D-ManNAcA-(1->4)-D-GlcNAc-undecaprenyl diphosphate + dTDP + H(+) [RHEA:28759]
  Location: Cell inner membrane; Peripheral membrane protein
  Function: Catalyzes the synthesis of Und-PP-GlcNAc-ManNAcA-Fuc4NAc (Lipid III), the third lipid-linked intermediate involved in ECA synthesis.
  Evidence for the pathway: by sequence model
Member: UDP-N-acetyl-D-mannosaminuronic acid transferase, gene wecG (BWG_3477), UniProt C4ZZ62, EC 2.4.1.180
  UDP-N-acetyl-alpha-D-mannosaminouronate + N-acetyl-alpha-D-glucosaminyl-di-trans,octa-cis-undecaprenyl diphosphate = beta-D-ManNAcA-(1->4)-alpha-D-GlcNAc-di-trans,octa-cis-undecaprenyl diphosphate + UDP + H(+) [RHEA:28366]
  Evidence for the pathway: by sequence model
Member: Probable ECA polymerase, gene wzyE (BWG_3476), UniProt C4ZZ61
  Location: Cell inner membrane; Multi-pass membrane protein
  Function: Probably involved in the polymerization of enterobacterial common antigen (ECA) trisaccharide repeat units.
  Evidence for the pathway: by sequence model
